1,2,4,5-tetrachlorobenzene degradation

Organisms with evidence: Cupriavidus sp. PS12
Source: MetaCyc
The source copy stores no step order; order and directions below are inferred from shared metabolites.

Reactions in order:
1. 1,2,4,5-tetrachlorobenzene + oxygen + NADH + H+ => (1R,2S)-1,3,4,6-tetrachlorocyclohexa-3,5-diene-1,2-diol + NAD+ (EC 1.14.12.26; RXN-9875)
   enzyme: 1,2,4,5-tetrachlorobenzene dioxygenase [Cupriavidus sp. PS12], encoded by tecA2 (O24677) + tecA1 (O24676) + tecA3 (O24678) + tecA4 (O24679)
2. (1R,2S)-1,3,4,6-tetrachlorocyclohexa-3,5-diene-1,2-diol => 2 H+ + 3,4,6-trichlorocatechol + chloride (RXN-9876; spontaneous)

Genes (4): tecA2, tecA1, tecA3, tecA4

Identifier: PWY-6099
Pathway class: Chlorobenzene Degradation
Expected taxonomic range: Bacteria
